Compound: Orotidine 5'-phosphate
KEGG compound C01103
Also called: Orotidylic acid

Properties
  Formula: C10H13N2O11P
  Exact mass: 368.0257
  Mol weight: 368.19

Reactions
  Orotidine 5'-phosphate <=> UMP + CO2 (R00965, EC 4.1.1.23)
  Orotidine 5'-phosphate + Diphosphate <=> Orotate + 5-Phospho-alpha-D-ribose 1-diphosphate (R01870, EC 2.4.2.10)

Pathways
  Pyrimidine metabolism (map00240)
  Metabolic pathways (map01100)
  Biosynthesis of cofactors (map01240)

Modules
  De novo pyrimidine biosynthesis, glutamine (+ PRPP) => UMP (M00051)

Cross-references
  CAS: 2149-82-8
  PubChem: 4337
  ChEBI: 15842
  PDB-CCD: OMP[PDBj]
  J-GLOBAL: J13.801K
